Pathway figure: Findings in the study
Paper: Mitochondrial DNA alterations underlie an irreversible shift to aerobic glycolysis in fumarate hydratase-deficient renal cancer. Daniel R. Crooks, et al. Sci Signal. ;14(664):eabc4436. PMC8039187, F7
Possible Homo sapiens genes, matched automatically to the figure's text: SSBP1, FH, TFAM, POLG, POLG2, MT-ND2, MT-ND6, MT-ND4

Caption: (A) Schematic illustrating the core proteinaceous nucleoid components bound to mtDNA at a replication fork. Nucleoid components are covalently modified at cysteine residues (to generate 2-succinocysteine modifications) in the presence of elevated fumarate concentrations in FH−/− tumor mitochondria. 2-succinocysteine modification of the DNA polymerase POLG leads to decreased and error-prone polymerase activity, which over time leads to loss and mutation of mtDNA in FH−/− tumor cells. Mutations in mtDNA were observed in three of the five patient-derived FH−/− tumor cell lines (UOK262, UOK268, UOK348), whereas depletion or complete absence of mtDNA was observed in all five FH−/− tumor cell lines. (B) Schematic illustrating a normally functioning TCA cycle and respiratory chain (left). Respiratory complexes that require mtDNA-encoded proteins for their function are indicated in blue, and FH and complex II which are encoded by nuclear genes only are colored in green. Following loss of the remaining functional FH allele, excess fumarate accumulation in FH−/− renal tumors results in the succination of POLG (right). Loss and mutations of mtDNA resulting from POLG succination lead to impaired respiratory chain assembly and activity, promoting aerobic glycolysis and pentose phosphate pathway (PPP) flux and driving anabolic pathways that require NADPH, thus facilitating tumor cell growth and progression (right). These mtDNA mutational events induce a permanent commitment of FH−/− tumor cells to aerobic glycolysis (the Warburg effect).
